Curated chemical-gene interactions, Comparative Toxicogenomics Database
Organism: Homo sapiens

The compound results in decreased expression of protein:
- STC2 (PMID 39393465)

Interactions in context:
- the compound inhibits the reaction [Particulate Matter results in decreased expression of CDH1 mRNA] (PMID 39393465)
- the compound inhibits the reaction [Particulate Matter results in decreased expression of CDH1 protein] (PMID 39393465)
- the compound inhibits the reaction [Particulate Matter results in increased expression of CDH2 mRNA] (PMID 39393465)
- the compound inhibits the reaction [Particulate Matter results in decreased expression of CLDN1 mRNA] (PMID 39393465)
- the compound inhibits the reaction [Particulate Matter results in decreased expression of MUC1 mRNA] (PMID 39393465)
- the compound inhibits the reaction [Particulate Matter results in decreased expression of MUC16 mRNA] (PMID 39393465)
- the compound inhibits the reaction [Particulate Matter results in decreased expression of MUC16 protein] (PMID 39393465)
- the compound inhibits the reaction [Particulate Matter results in decreased expression of MUC4 mRNA] (PMID 39393465)
- the compound inhibits the reaction [Particulate Matter results in decreased expression of MUC4 protein] (PMID 39393465)
- the compound inhibits the reaction [Particulate Matter results in decreased expression of OCLN mRNA] (PMID 39393465)
- the compound inhibits the reaction [Particulate Matter results in decreased expression of OCLN protein] (PMID 39393465)
- the compound inhibits the reaction [Particulate Matter results in increased expression of STC2 protein] (PMID 39393465)
- the compound inhibits the reaction [Particulate Matter results in decreased expression of TJP1 mRNA] (PMID 39393465)
- the compound inhibits the reaction [Particulate Matter results in decreased expression of TJP1 protein] (PMID 39393465)

Effects on cell and tissue processes:
- the compound inhibits the reaction [[Particulate Matter affects cellular calcium ion homeostasis] which results in increased abundance of Calcium], in Cornea, Epithelial Cells, Cell Line, Transformed, Intracellular Space (PMID 39393465)
- the compound inhibits the reaction [Particulate Matter results in decreased homotypic cell-cell adhesion], in Cornea, Epithelial Cells, Cell Line, Transformed (PMID 39393465)

Compound: 10-(6'-plastoquinonyl)decyltriphenylphosphonium (MeSH C532038)
